Ortholog: cyanopeptolin synthetase 1
KEGG ortholog K28588
Symbol: mcnA

## Functional classification
KEGG Orthology (KO) > Brite Hierarchies > Protein families: metabolism > Polyketide biosynthesis proteins
Polyketide biosynthesis proteins > Nonribosomal peptide synthetase (NRPS) > Linear NRPS > Cyanopeptolin synthetase

## Cross-references
COG: COG1020

## References
Tooming-Klunderud A et al. Structural analysis of a non-ribosomal halogenated cyclic peptide and its putative operon from Microcystis: implications for evolution of cyanopeptolins. Microbiology (Reading) 153:1382-1393 (2007) PMID:17464052
